PLA2G6: pathway-derived functional interactions
Reactome functional interaction network. Organism: Homo sapiens.

PLA2G6 is acted on by [expression control] MYBL2, SREBF1.